Text mining of the figure suggests these Homo sapiens genes: HBP1, APC, CTNNB1

Caption: The proposed mechanism of miR‐155‐mediated colitis‐associated intestinal fibrosis. The miR‐155 could directly target and repress the expression of HBP1, which negatively regulates the Wnt/β‐catenin signalling pathway. As a result, miR‐155 activates colitis disease‐related intestinal fibrosis by regulation of the HBP1/Wnt/β‐catenin pathway
Paper: MiR‐155 promotes colitis‐associated intestinal fibrosis by targeting HBP1/Wnt/β‐catenin signalling pathway. Nianshuang Li, et al. J Cell Mol Med. 2021 May;25(10):4765-4775. PMC8107084, F6
Pathway figure: MiR‐155 promotes colitis‐associated intestinal fibrosis by targeting HBP1/Wnt/B‐catenin signalling pathway
